INSR (insulin receptor)
Mus musculus, Phospho.ELM

Substrates and sites (2):
- Fabp4 (fatty acid binding protein 4, adipocyte): Y20 KLVSSENFDDYMKEVGVGFAT; PMID 1956339
- Irs2 (insulin receptor substrate 2): Y624 ASSPKVAYNPYPEDYGDIEIG; Y628 KVAYNPYPEDYGDIEIGSHKS; PMID 9195949
